beta-D-Galactosyl-(1->4)-L-rhamnose (cpd21004) in ModelSEED biochemistry

formula C12H22O10, charge 0, mass 326.0; SMILES C[C@@H]1OC(O)[C@H](O)[C@H](O)[C@H]1O[C@@H]1O[C@H](CO)[C@H](O)[C@H](O)[C@H]1O; InChIKey VFLUXFSSKVKHEL-OAAPHKSHSA-N

Synonyms: 4-O-beta-D-galactopyranosyl-L-rhamnopyranose

KEGG C19758; MetaCyc CPD-11607; ChEBI 55332

Formed in:
- H2O [inside] + ATP [inside] + beta-D-Galactosyl-(1->4)-L-rhamnose [outside] => ADP [inside] + Phosphate [inside] + H+ [inside] + beta-D-Galactosyl-(1->4)-L-rhamnose [inside] (rxn18496, EC 3.6.3.18)
- beta-D-Galactosyl-(1->4)-L-rhamnose [outside] <=> beta-D-Galactosyl-(1->4)-L-rhamnose [inside] (rxn29399)
- H+ [outside] + beta-D-Galactosyl-(1->4)-L-rhamnose [outside] <=> H+ [inside] + beta-D-Galactosyl-(1->4)-L-rhamnose [inside] (rxn29572)
Consumed in:
- Phosphate + beta-D-Galactosyl-(1->4)-L-rhamnose <=> D-Galactose 1-phosphate + L-Rhamnose (rxn16474, EC 2.4.1.247)
- Phosphate + beta-D-Galactosyl-(1->4)-L-rhamnose <=> D-Galactose 1-phosphate + beta-L-Rhamnose (rxn16475, EC 2.4.1.247)
- Phosphate + beta-D-Galactosyl-(1->4)-L-rhamnose <=> D-Galactose 1-phosphate + alpha-L-Rhamnose (rxn16476, EC 2.4.1.247)